Caption: (A) Top: schematic of the p97 architecture, side and top views of the cryo-EM structure of ADP-bound p97 (PDB: 5FTK). Bottom: domain organization of p97, color-coded as above. (B) Well-characterized cellular process requiring p97 activity. (I) Post-mitotic membrane fusion via the p97/p47 pathway. (II) Endoplasmic reticulum-associated degradation. (III) Removal of KU70/80 from chromatin. (IV) NF-κB activation via the canonical pathway. Proteins are color-coded according to their function. p97 and the proteasome are in green, ubiquitinated p97 substrates are blue, cognate E3 ubiquitin ligases decorating p97 substrates are red, phosphorylation signaling proteins are in pink, ubiquitin is in yellow and other proteins are in brown.
Paper: The AAA+ ATPase p97, a cellular multitool. Lasse Stach, et al. Biochem J. 2017 Sep 1;474(17):2953-2976. PMC5559722, F1
Pathway figure: Cellular processes governed by p97
